DGK1, Dgk1p (Saccharomyces cerevisiae S288c)

Lipid-related gene in the LIPID MAPS Proteome Database (LMP007178). Gene ID 854488. UniProt Q12382.

Synonyms: HSD1
EC Number: 2.7.1.174
Biophysicochemical Properties: Kinetic parameters: KM=0.3 mM for CTP {ECO:0000269 PubMed:18458076}; KM=0.4 mM for dCTP {ECO:0000269 PubMed:18458076}; Vmax=0.018 nM/min/mg enzyme {ECO:0000269 PubMed:18458076}; pH dependence: Optimum pH is 7.0-7.5. {ECO:0000269 PubMed:18458076}; Temperature dependence: Maximum activity at 30 degrees Celsius. Labile above 40 degrees Celsius. {ECO:0000269 PubMed:18458076};
Biophysicochemical Properties: Kinetic parameters: KM=0.3 mM for CTP ; KM=0.4 mM for dCTP ; Vmax=0.018 nM/min/mg enzyme ; pH dependence: Optimum pH is 7.0-7.5. ; Temperature dependence: Maximum activity at 30 degrees Celsius. Labile above 40 degrees Celsius. ;
Catalytic Activity: CTP + 1,2-diacyl-sn-glycerol = CDP + 1,2- diacyl-sn-glycerol 3-phosphate. {ECO:0000269 PubMed:18458075, ECO:0000269 PubMed:18458076}.
Cofactor: Name=Ca(2+); Xref=ChEBI:CHEBI:29108; Evidence={ECO:0000269 PubMed:18458076}; Name=Mg(2+); Xref=ChEBI:CHEBI:18420; Evidence={ECO:0000269 PubMed:18458076};
Cofactor: Name=Ca(2+); Xref=ChEBI:CHEBI:29108; Evidence= ; Name=Mg(2+); Xref=ChEBI:CHEBI:18420; Evidence= ;
Enzyme Regulation: Inhibited by N-ethylmaleimide, dCTP, and sphingoid bases including sphinganine, sphingosine and phytosphingosine. DAG pyrophosphate, cardiolipin, CDP-DAG, and lyso-PA inhibited activity by 23-66%. Also inhibited by Ca(2+) concentrations of more than 1 mM, by addition of EDTA or EGTA at 5 mM, and by 5 mM Mn(2+) and Zn(2+). Stimulated by major membrane phospholipids including phosphatidylcholine, phosphatidylethanolamine, phosphatidylinositol, phosphatidylserine, phosphatidylglycerol, and phosphatidate. Also stimulated to a maximum by addition of TritonX-100 at a concentration of 1 mM, followed by an apparent inhibition of activity at concentrations above 1 mM
Enzyme Regulation: Inhibited by N-ethylmaleimide, dCTP, and sphingoid bases including sphinganine, sphingosine and phytosphingosine. DAG pyrophosphate, cardiolipin, CDP-DAG, and lyso-PA inhibited activity by 23-66%. Also inhibited by Ca(2+) concentrations of more than 1 mM, by addition of EDTA or EGTA at 5 mM, and by 5 mM Mn(2+) and Zn(2+). Stimulated by major membrane phospholipids including phosphatidylcholine, phosphatidylethanolamine, phosphatidylinositol, phosphatidylserine, phosphatidylglycerol, and phosphatidate. Also stimulated to a maximum by addition of TritonX-100 at a concentration of 1 mM, followed by an apparent inhibition of activity at concentrations above 1 mM. {ECO:0000269 PubMed:18458076}.
Function: Involved in pre-tRNA splicing (By similarity). CTP- dependent diacylglycerol kinase that catalyzes the phosphorylation of diacylglycerol (DAG) to phosphatidate (PA). Controls phosphatidate levels at the nuclear envelope. Counteracts the activity of PAH1/SMP2. Involved in the resistance to nickel chloride and nalidixic acid. May be involved in vesicle trafficking between the endoplasmic reticulum and the Golgi apparatus. {ECO:0000250, ECO:0000269 PubMed:10407277, ECO:0000269 PubMed:11481671, ECO:0000269 PubMed:18458075}.
Similarity: Belongs to the DGK1 family
Similarity: Belongs to the DGK1 family. {ECO:0000305}.
Subcellular Location: Endoplasmic reticulum membrane; Multi-pass membrane protein. Golgi apparatus membrane; Multi-pass membrane protein. Nucleus membrane; Multi-pass membrane protein.
KEGG pathways: Glycerophospholipid metabolism; Metabolic pathways
BioCyc pathways: triacylglycerol biosynthesis
GO function: diacylglycerol kinase activity (IDA)
GO process: phosphatidic acid biosynthetic process (IDA); vesicle-mediated transport (IEA)
GO component: Golgi apparatus (IEA); integral component of endoplasmic reticulum membrane (IDA); integral component of membrane (ISS); nucleus (IEA)
Domains: Phosphatidate cytidylyltransferase